Glycan: (Gal)2 (Glc)1 (GlcNAc)2 (Man)3 (Neu5Ac)2
KEGG glycan G03922

[Properties]
Mass: 1979.8
Composition: (Gal)2 (Glc)1 (GlcNAc)2 (Man)3 (Neu5Ac)2

[Cross-references]
CCSD
GlyTouCan: G45308RA
JCGGDB: JCGG-STR010561
